A drug

Properties
Formula: C15H13NO3
Exact mass: 255.0895
Mol weight: 255.2686

Efficacy
Analgesic, Anti-inflammatory, Antipyretic, COX inhibitor

Targets
PTGS1 (COX1)
PTGS2 (COX2)

Pathways of the targets
Arachidonic acid metabolism (hsa00590)

Interactions
Drug interaction

Class
Anti-inflammatory
DG01906  Anti-inflammatory drug, acetic acid derivatives
DG01898  Anti-inflammatory drug, phenylacetic acid derivatives
DG01504  Nonsteroidal anti-inflammatory drug (NSAID)
DG01906  Anti-inflammatory drug, acetic acid derivatives
DG01898  Anti-inflammatory drug, phenylacetic acid derivatives

This drug is Amfenac (INN).
KEGG drug D07443

Classification
Target-based classification of drugs > Enzymes > Oxidoreductases (EC1) > Prostaglandin synthase > PTGS1 (COX1)
Target-based classification of drugs > Enzymes > Oxidoreductases (EC1) > Prostaglandin synthase > PTGS2 (COX2)

Comment
Phenylacetic acid derivative
nonsteroidal antiinflammatory drugs (NSAIDs)
Chemical structure group: DG01249

Cross-references
CAS: 51579-82-9
PubChem: 51091774
ChEBI: 75915
ChEMBL: CHEMBL25146
LigandBox: D07443
NIKKAJI: J11.225I
